Distinct methylome profile of cfDNA in AMI patients reveals significant alteration in cAMP signaling pathway genes regulating cardiac muscle contraction
Distinct methylome profile of cfDNA in AMI patients reveals significant alteration in cAMP signaling pathway genes regulating cardiac muscle contraction. Manoswini Dash, et al. Clin Epigenetics. 2024;16(NA). PMC11484321, F7

An illustration of differentially methylated genes (red; hypermethylated, green: hypomethylated) that, based on the pathway enrichment analysis, belong to the two most significant pathways; cAMP signaling pathway (hsa04024) and cardiac muscle contraction pathway (hsa04260)

Candidate Homo sapiens genes, from OCR of the figure and alias matching: VIPR2, ADCY9, FFAR2, GHSR, SLC9A1, CACNA2D3, CACNG2, RYR2, TNC, CASQ2, HRC, TIAM1, PAK1
